Ugt1a1 (MGI:MGI:98898)
Organism: Mus musculus
Type: Gene Ontology causal activity model

Annotated activities:
- Ugt1a1 has glucuronosyltransferase activity [sequence orthology: PMID 12051676]
Other statements:
- Ugt1a1 (located in plasma membrane) [direct assay: PMID 12951053]